Swimming behavior enabled by mfn2 Drer
GO-CAM causal activity model. Organism: Danio rerio.

Activities:
1. activity of mfn2 [mutant phenotype: PMID 42446926]
   is causally upstream of or within swimming behavior [mutant phenotype: PMID 42446926]

Gene products: mfn2